Coenzyme M biosynthesis in Methanococcoides burtonii (strain DSM 6242 / NBRC 107633 / OCM 468 / ACE-M)

Class: Cofactor biosynthesis

Member: Cysteate synthase, gene Mbur_1454, UniProt Q12W15, EC 2.5.1.76
  O-phospho-L-serine + sulfite + H(+) = L-cysteate + phosphate [RHEA:26486]
  Cofactors: pyridoxal 5'-phosphate
  Function: Specifically catalyzes the beta-elimination of phosphate from L-phosphoserine and the beta-addition of sulfite to the dehydroalanine intermediate to produce L-cysteate.
  Evidence for the pathway: by sequence model
